Organism: Escherichia coli K-12
Assembly: Heterodimer

Components:
- ihfA (Integration host factor subunit alpha, UniProt P0A6X7), 1 copy
- ihfB (Integration host factor subunit beta, UniProt P0A6Y1), 1 copy

PDB structures: 1IHF, 1OUZ, 1OWF, 1OWG
Evidence: physical interaction evidence used in manual assertion (ECO:0000353); intact:EBI-6675531

Complex: Integration host factor complex
Complex Portal accession: CPX-1957
Also called: integration host factor complex; integration host factor-DNA complex; IHF-DNA complex

Nucleoid-associated, sequence-specific DNA-binding complex that functions in genetic recombination as well as in transcriptional and translational control. Binding of IHF to the IHF-binding site of DNA (5'-(A/T)ATCAAnnnnTT(A/G)-3') causes a sharp (120-180 degree) bend in the double helix, thereby bringing towdnaA bding regions of the DNA, R1 (moderate-affinity) and R5 (low-affinity) in proximity ofeach other, and allows for the formation of the rightward filament responsible for duplex opening at the duplex unwinding element of the replication origin (oriC) by dnaA as a first step in DNA replication.

Gene Ontology: sequence-specific DNA binding (GO:0043565); IHF-DNA complex (GO:1990177); sequence-specific DNA binding, bending (GO:0044374); regulation of translation (GO:0006417)